dodecanoyl-[acp]:NAD+ trans-2-oxidoreductase
KEGG reaction R04724

## Equation
Dodecanoyl-[acyl-carrier protein] + NAD+ <=> trans-Dodec-2-enoyl-[acp] + NADH + H+

## Compounds
* NAD+ (C00003, C21H28N7O14P2)
* NADH (C00004, C21H29N7O14P2)
* H+ (C00080, H)
* Dodecanoyl-[acyl-carrier protein] (C05223, C12H23OSR)
* trans-Dodec-2-enoyl-[acp] (C05758, C12H21OSR)

## Substrate-product pairs
* NAD+ / NADH (RC00001)
* Dodecanoyl-[acyl-carrier protein] / trans-Dodec-2-enoyl-[acp] (RC00052)

## Pathways
* Fatty acid biosynthesis (map00061)
* Metabolic pathways (map01100)
* Fatty acid metabolism (map01212)

## Modules
* Fatty acid biosynthesis, elongation (M00083)

## Enzymes
* enoyl-[acyl-carrier-protein] reductase (NADH) (EC 1.3.1.9)
* (EC 2.3.1.-)

## Orthologs
* enoyl-[acyl-carrier protein] reductase I (fabI, K00208): Arabidopsis MOD1; E. coli fabI
* enoyl-[acyl-carrier protein] reductase / trans-2-enoyl-CoA reductase (NAD+) (fabV, ter, K00209)
* enoyl-[acyl-carrier protein] reductase II (fabK, K02371)
* fatty acid synthase, bacteria type (fas, K11533)
